Hypothetical model of the results of the present study
Nucling, a Novel Apoptosis-associated Protein, Controls Mammary Gland Involution by Regulating NF-κB and STAT3. Huy Van Dang, et al. J Biol Chem. 2015 Oct 2;290(40):24626-24635. PMC4591840, F9

Hypothetical model of the results of the present study. Mammary gland involution is characterized by the apoptosis of epithelial cells, decreases in milk production, collapse of lobular-alveolar structures, and adipocyte repopulation. After weaning, Nucling expression is up-regulated through the NF-κB signaling pathway to mediate mammary gland involution by the expression of Calpain-1 and IL-6. Nucling also induces STAT3 activity via the gp130 expression to regulate involution by the modulation of M2 macrophage recruitment and expression of C/EBPδ. Therefore, Nucling controls mammary gland involution by regulating NF-κB and STAT3.

Text mining of the figure suggests these Homo sapiens genes: NFKB1, UACA, IL6ST, LRPPRC, LIF, STAT3, IL6
